A human disease entry

Genes
  GUCY2C (guanylate cyclase 2C)

This disease is Meconium ileus.
KEGG disease H03054
Category: Digestive system disease

Meconium ileus is a manifestation of intestinal and pancreatic dysfunction that results in the accumulation of sticky and inspissated intraluminal meconium, which in most cases results from cystic fibrosis. An autosomal-recessive phenotype of meconium ileus that is not associated with cystic fibrosis has been reported. It is caused by mutations in GUCY2C, which encodes guanylyl cyclase 2C. GUCY2C is a regulator of ion and fluid balance in the intestine.

Classification
  Human diseases in ICD-11 classification > 19 Certain conditions originating in the perinatal period > Digestive system disorders of fetus or newborn > KB87  Intestinal obstruction of newborn

Cross-references
  ICD-11: KB87.Y
  OMIM: 614665

References
  Romi H et al. Meconium ileus caused by mutations in GUCY2C, encoding the CFTR-activating guanylate cyclase 2C. Am J Hum Genet 90:893-9 (2012) doi:10.1016/j.ajhg.2012.03.022
  Ziegler MM. Meconium ileus. Curr Probl Surg 31:731-77 (1994) PMID:8062591
